Organism: Stutzerimonas stutzeri (strain A1501) (Pseudomonas stutzeri)

Member: Coenzyme PQQ synthesis protein B, gene pqqB (PST_2073), UniProt A4VL90
  Function: May be involved in the transport of PQQ or its precursor to the periplasm.
  Evidence for the pathway: by sequence model
Member: PqqA binding protein, gene pqqD (PST_2075), UniProt A4VL92
  Function: Functions as a PqqA binding protein and presents PqqA to PqqE, in the pyrroloquinoline quinone (PQQ) biosynthetic pathway.
  Evidence for the pathway: by sequence model

Pathway: pyrroloquinoline quinone biosynthesis (cofactor biosynthesis) in Stutzerimonas stutzeri (strain A1501) (Pseudomonas stutzeri).
